General view of glycolysis
Energy Metabolism in Cancer: The Roles of STAT3 and STAT5 in the Regulation of Metabolism-Related Genes. Arturo Valle-Mendiola, et al. Cancers (Basel). 2020 Jan;12(1):124. PMC7016889, F1

General view of glycolysis. The main steps of the regulation of this pathway are the conversion of glucose to glucose-6-phosphate; fructose-6-phosphate to fructose 1, 6-biphosphate; and the formation of pyruvate from phosphoenolpyruvate. All glycolytic enzymes are deregulated in cancer.

Text mining of the figure suggests these Homo sapiens genes: GPI, ALDOA, WAS, GAPDH, PGK1, PGAM1, AN
Text mining of the figure suggests these Mus musculus genes: Aldoa, Was, Gapdh, Pgk1, Pgam1
